# Valyl-tRNA synthetase, mitochondrial (VAS1, YGR094W, UniProt P07806); also called Valine--tRNA ligase, ValRS

Organism: Saccharomyces cerevisiae S288C
EC: 6.1.1.9
Location: Mitochondrion. Cytoplasm
General function: Involved in nucleotide binding
Specific function: ATP + L-valine + tRNA(Val) = AMP + diphosphate + L-valyl-tRNA(Val)

## Reactions
Adenosine triphosphate + L-Valine + tRNA(Val) => Adenosine monophosphate + Pyrophosphate + Val-tRNA(Val)

## Pathways
Valine, leucine and isoleucine biosynthesis (ec00290)

## Metabolites
Adenosine monophosphate; Adenosine triphosphate; L-Valine; Pyrophosphate

## Gene Ontology
Component: intracellular part; cytoplasm; cell part
Function: binding; nucleoside binding; purine nucleoside binding; valine-tRNA ligase activity; adenyl nucleotide binding; adenyl ribonucleotide binding; ATP binding; ligase activity, forming carbon-oxygen bonds; ligase activity, forming aminoacyl-tRNA and related compounds; catalytic activity; aminoacyl-tRNA ligase activity; nucleotide binding; ligase activity
Process: tRNA aminoacylation; tRNA aminoacylation for protein translation; macromolecule biosynthetic process; cellular macromolecule biosynthetic process; translation; valyl-tRNA aminoacylation; metabolic process; macromolecule metabolic process; cellular macromolecule metabolic process; RNA metabolic process; ncRNA metabolic process; biosynthetic process; tRNA metabolic process

## References
PMID 3294828, PMID 9169869, PMID 3275649, PMID 14562106, PMID 18407956